4-Chloromercuribenzenesulfonate
Bos taurus, Comparative Toxicogenomics Database, MeSH D002731

Interactions in context:
- 4-Chloromercuribenzenesulfonate inhibits the reaction [Nitrites results in increased nitrosation of ALB protein] (PMID 11796706)
